Reaction: alpha-D-glucose (MNXM1105027) + beta-D-glucose (MNXM1364060) = alpha,alpha-trehalose (MNXM1364185) + H2O (WATER)
Mass and charge balanced.
Compounds:
- alpha-D-glucose (MNXM1105027; chebi:17925), C6H12O6, charge 0, SMILES OC[C@H]1O[C@H](O)[C@H](O)[C@@H](O)[C@@H]1O
- beta-D-glucose (MNXM1364060; chebi:15903), C6H12O6, charge 0, SMILES OC[C@H]1O[C@@H](O)[C@H](O)[C@@H](O)[C@@H]1O
- alpha,alpha-trehalose (MNXM1364185; chebi:16551), C12H22O11, charge 0, SMILES OC[C@H]1O[C@H](O[C@H]2O[C@H](CO)[C@@H](O)[C@H](O)[C@H]2O)[C@H](O)[C@@H](O)[C@@H]1O
- H2O (WATER; mnx:WATER), H2O, charge 0, SMILES [H]O[H]

The same reaction in each source database:
- MetaCyc: alpha,alpha-trehalose + H2O => beta-D-glucopyranose + alpha-D-glucopyranose
- Rhea: alpha,alpha-trehalose + H2O = alpha-D-glucose + beta-D-glucose
- ModelSEED: H2O + TRHL = beta-D-Glucose + alpha-D-Glucose

Names: alpha,alpha-trehalose glucohydrolase; TREHALA-RXN.c; alpha,alpha-trehalase; trehalase; TREHALA-RXN.p
EC numbers: 3.2.1.28 (alpha,alpha-trehalase)
Source identifiers: MetaCyc TREHALA-RXN, Rhea 32675, ModelSEED rxn27381, ModelSEED rxn27382
MetaNetX MNXR124067
